ROR1
Organism: Homo sapiens
Protein name: Inactive tyrosine-protein kinase transmembrane receptor ROR1

Ligands in cell-cell communication lists:
- WNT5A (Protein Wnt-5a): listed by Baccin 2019 (via LIANA), CellPhoneDB (via LIANA), CellPhoneDB v5, CellTalkDB, Cellinker (via LIANA), ConnectomeDB2025, EMBRACE (via LIANA), ICELLNET v2, LIANA consensus, LRdb, NicheNet v1, NicheNet v2, OmniPath ligrecextra, Qiao 2014, Ramilowski 2015, connectomeDB2020, iTALK; Signaling by WNT; ligand-receptor; Wnt pathway; secreted ligand; literature supported; predicted; stimulation; PMID 27162350, 18287027, 21481194, 23151663, 23331499, 22343533, 26690702
- NGF (Beta-nerve growth factor): listed by NicheNet v1, Qiao 2014; predicted
- PTN (Pleiotrophin): listed by ConnectomeDB2025, ICELLNET v2; PMID 36178190
- WNT3A (Protein Wnt-3a): listed by CellTalkDB, LIANA consensus; PMID 27709494
- 24-Epibrassinolide: listed by MetaLinksDB; metabolite binding; score 339
- DSC2 (Desmocollin-2): listed by NicheNet v1; predicted
- DSG2 (Desmoglein-2): listed by NicheNet v1; predicted
- Fumaric acid: listed by MetaLinksDB; metabolite binding; score 428
- JAG2 (Protein jagged-2): listed by NicheNet v1; predicted
- L-2,4-diaminobutyric acid: listed by MetaLinksDB; metabolite binding; score 428
- PCDH7 (Protocadherin-7): listed by NicheNet v1; predicted
- WNT3 (Proto-oncogene Wnt-3): listed by NicheNet v1; predicted
- beta-Sitostenone: listed by MetaLinksDB; metabolite binding; score 428